Glutathione
Cyprinus carpio, Comparative Toxicogenomics Database, MeSH D005978

Effects on cell and tissue processes:
- [Arsenic affects glutathione metabolic process] which results in decreased abundance of Glutathione, in Kidney (PMID 32544558)
- [[Arsenic Trioxide results in increased abundance of Arsenic] which affects glutathione metabolic process] which results in decreased abundance of Glutathione, in Gills (PMID 34571403)
- [arsenite affects glutathione metabolic process] which results in decreased abundance of Glutathione, in Brain (PMID 33535132)
- [bisphenol A affects glutathione metabolic process] which results in decreased abundance of Glutathione, in Gills (PMID 31958508)
- [bisphenol A affects glutathione metabolic process] which results in decreased abundance of Glutathione, in Brain (PMID 39244053)
- [bisphenol A affects glutathione metabolic process] which results in increased abundance of Glutathione, in Liver (PMID 33493725)
- [Chlorpyrifos results in increased glutathione metabolic process] which results in decreased abundance of Glutathione, in Gills (PMID 30176333)
- [penoxsulam affects glutathione metabolic process] which affects the abundance of Glutathione, in Liver (PMID 21204108)
- pomegranate fruit rind inhibits the reaction [[bisphenol A affects glutathione metabolic process] which results in decreased abundance of Glutathione], in Brain (PMID 39244053)
- [[Silicon co-treated with Silicon Dioxide] affects glutathione metabolic process] which results in decreased abundance of Glutathione, in Liver (PMID 26079203)
- Zinc inhibits the reaction [[Arsenic affects glutathione metabolic process] which results in decreased abundance of Glutathione], in Kidney (PMID 32544558)
- Zinc inhibits the reaction [[arsenite affects glutathione metabolic process] which results in decreased abundance of Glutathione], in Brain (PMID 33535132)
